mmu-miR-409-3p
Mus musculus, miRTarBase

Content: experimentally tested microRNA to target interactions; genes are those of the organism named

Weak evidence from HITS-CLIP, PMID 21258322 (4):
Akna, Dixdc1, H2-Q4, Nsa2

Weak evidence from HITS-CLIP, PMID 23142080 (1):
- Zfp92 (zinc finger protein 92)

Weak evidence from HITS-CLIP, PMID 25083871 (8):
Epn3, Sms, Zfp750, Rnmt, Fbxo41, Adgrf5, Pcdh20, Grhl3
